Tricarboxylic acid cycle in Mycolicibacterium smegmatis (Mycobacterium smegmatis)

Class: Carbohydrate metabolism

Sub-pathway: isocitrate from oxaloacetate
Step 1 of 2: Citrate synthase, gene gltA, UniProt P26491, EC 2.3.3.16
  oxaloacetate + acetyl-CoA + H2O = citrate + CoA + H(+) [RHEA:16845]
  Regulation: Allosterically inhibited by NADH.
